MNXR181861: aldehyde dehydrogenase [NAD(P)+]

Reaction: NADH + (11Z, 13Z)-icosa-11,13-dienoate = Eicosanal + NAD(+) + H2O
Not balanced or not checked.
Compounds:
- NADH (MNXM10; chebi:57945), C21H27N7O14P2, charge -2, SMILES NC(=O)C1=CN([C@@H]2O[C@H](COP(=O)([O-])OP(=O)([O-])OC[C@H]3O[C@@H](N4C=NC5=C4N=CN=C5N)[C@H](O)[C@@H]3O)[C@@H](O)[C@H]2O)C=CC1
- (11Z, 13Z)-icosa-11,13-dienoate (MNXM40789; metacycM:CPD-9792), C20H35O2, charge -1, SMILES CCCCCC/C=C\C=C/CCCCCCCCCC(=O)[O-]
- Eicosanal (MNXM51868; chebi:196292), C20H40O, charge 0, SMILES CCCCCCCCCCCCCCCCCCCC=O
- NAD(+) (MNXM8; chebi:57540), C21H26N7O14P2, charge -1, SMILES NC(=O)C1=CC=C[N+]([C@@H]2O[C@H](COP(=O)([O-])OP(=O)([O-])OC[C@H]3O[C@@H](N4C=NC5=C4N=CN=C5N)[C@H](O)[C@@H]3O)[C@@H](O)[C@H]2O)=C1
- H2O (WATER; mnx:WATER), H2O, charge 0, SMILES [H]O[H]
EC numbers: 1.2.1.5 (aldehyde dehydrogenase [NAD(P)(+)])

The same reaction in each source database:
- ModelSEED rxn36549 (aldehyde dehydrogenase [NAD(P)+]; ALDEHYDE-DEHYDROGENASE-NADORNOP+-RXN.c.metaexp.CPD-7882_CPD-9792_NAD_NADH; ALDH; aldehyde:NAD(P)+ oxidoreductase): H2O + NAD + eicosanal = NADH + 6 H+ + 11Z, 13Z-eicosadienoate
